# ITGB7
Type: protein
Organism: Homo sapiens
Identifier: P26010
Protein name: Integrin beta-7

Curated causal relations that act on it:
1. Kindlin (protein family: FERMT3, FERMT2, FERMT1) up-regulates the activity of ITGB7 by binding.
  Evidence (PMID 29544897; Homo sapiens): Kindlins bind with β-integrin cytoplasmic tails and execute broad biological functions including directed cell migration, proliferation, differentiation and survival.
2. TLN1 (Talin-1) up-regulates the activity of ITGB7 by binding.
  Evidence (PMID 19118207; Mus musculus, blood platelet): Over the past 10 years, the binding of talin to the cytoplasmic tail of integrin-β subunits has been established to have a key role in integrin activation. Binding of the phosphotyrosinebinding (PTB)-domain-like subdomain of the protein 4.1, ezrin, radixin, moesin (FERM) domain of talin to the conserved WxxxNP(I/L)Y motif of the β-integrin tail permits additional weaker interactions between talin and the membrane-proximal region of the tail that trigger integrin activation, probably through the disruption of inhibitory interactions between α- and β-subunit cytoplasmic tails.
3. DOK1 (Docking protein 1) down-regulates the activity of ITGB7 by binding.
  Evidence (PMID 19118207; Homo sapiens): Integrins also bind to many PTBdomain-containing proteins (Calderwood et al., 2003) – including Dok1 and integrincytoplasmic-domain-associated protein 1 (ICAP1) – and these can compete with talin for binding to integrin and so can impair activation
4. ITGB1BP1 (Integrin beta-1-binding protein 1) down-regulates the activity of ITGB7 by binding.
  Evidence (PMID 19118207; Homo sapiens): Integrins also bind to many PTBdomain-containing proteins (Calderwood et al., 2003) – including Dok1 and integrincytoplasmic-domain-associated protein 1 (ICAP1) – and these can compete with talin for binding to integrin and so can impair activation
5. PRKCB (Protein kinase C beta type) acts, with unknown effect, on ITGB7 by phosphorylation at Thr783 (PLYKSAItTTINPRF).
  Evidence (PMID 12682249; Mus musculus, T-cell lymphoma cell): Beta7 subunit is phosphorylated even in unstimulated TK-1 cells. Activation of TK-1 cells with anti-CD3 (Fig. 5_A) and PDBu (Fig. 5_B) increased the phosphorylation 15–20%.   The result shows that the fourth amino acid of the tryptic peptide was phosphorylated. This phosphorylated threonine residue is most likely the first threonine (Thr782) of threonine triplet (Thr782–784).
6. PRKCD (Protein kinase C delta type) acts, with unknown effect, on ITGB7 by phosphorylation at Thr783 (PLYKSAItTTINPRF).
  Evidence (PMID 12682249; Mus musculus, T-cell lymphoma cell): Beta7 subunit is phosphorylated even in unstimulated TK-1 cells. Activation of TK-1 cells with anti-CD3 (Fig. 5_A) and PDBu (Fig. 5_B) increased the phosphorylation 15–20%.   The result shows that the fourth amino acid of the tryptic peptide was phosphorylated. This phosphorylated threonine residue is most likely the first threonine (Thr782) of threonine triplet (Thr782–784).